Selenocysteinyl-tRNA(Sec) biosynthesis in Mycolicibacterium smegmatis (strain ATCC 700084 / mc(2)155) (Mycobacterium smegmatis)

Class: Aminoacyl-tRNA biosynthesis

Sub-pathway: L-seryl-tRNA(Sec) from L-serine and tRNA(Sec)
Step 1 of 1: Serine--tRNA ligase, gene serS (MSMEG_6413), UniProt A0R638, EC 6.1.1.11
  tRNA(Ser) + L-serine + ATP = L-seryl-tRNA(Ser) + AMP + diphosphate + H(+) [RHEA:12292]
  tRNA(Sec) + L-serine + ATP = L-seryl-tRNA(Sec) + AMP + diphosphate + H(+) [RHEA:42580]
  Location: Cytoplasm
  Function: Catalyzes the attachment of serine to tRNA(Ser). Is also able to aminoacylate tRNA(Sec) with serine, to form the misacylated tRNA L-seryl-tRNA(Sec), which will be further converted into selenocysteinyl-tRNA(Sec).
  Evidence for the pathway: by sequence model
